Ubiquinone biosynthesis in Rickettsia rickettsii (strain Sheila Smith)

Class: Cofactor biosynthesis

Member: Ubiquinone/menaquinone biosynthesis C-methyltransferase UbiE, gene ubiE (A1G_05735), UniProt A8GT99, EC 2.1.1.163, 2.1.1.201
  a 2-demethylmenaquinol + S-adenosyl-L-methionine = a menaquinol + S-adenosyl-L-homocysteine + H(+) [RHEA:42640]
  a 2-methoxy-6-(all-trans-polyprenyl)benzene-1,4-diol + S-adenosyl-L-methionine = a 5-methoxy-2-methyl-3-(all-trans-polyprenyl)benzene-1,4-diol + S-adenosyl-L-homocysteine + H(+) [RHEA:28286]
  Function: Methyltransferase required for the conversion of demethylmenaquinol (DMKH2) to menaquinol (MKH2) and the conversion of 2-polyprenyl-6-methoxy-1,4-benzoquinol (DDMQH2) to 2-polyprenyl-3-methyl-6-methoxy-1,4-benzoquinol (DMQH2).
  Evidence for the pathway: by sequence model
